Pathway figure: Identifying the key regulators that promote cell-cycle activity in the hearts of early neonatal pigs after myocardial injury
Paper: Identifying the key regulators that promote cell-cycle activity in the hearts of early neonatal pigs after myocardial injury. Eric Zhang, et al. PLoS One. 2020;15(7):e0232963. PMC7392272, F2
Candidate Homo sapiens genes, from OCR of the figure and alias matching: NF2, FRMD6, FRMD1, RASSF1, ACTB, ACTG1, SAV1, STK3, AJUBA, LIMD1, RASSF6, DVL1, DVL3, DVL2, CSNK1D, CSNK1E, WWTR1, LATS1, LATS2, MOB1A, MOB1B, SMAD7, GSK3B, YAP1, CTNNB1, AXIN2, AXIN1, APC, APC2, TP53BP2, BTRC, FBXW11, TEAD1, TEAD2, TEAD4, TEAD3, SMAD2, SMAD3, SMAD4, SMAD1, GLI2, ITGB2, AFP, FGF1, SERPINE1, MYC, CCND1, SOX2, SNAI2

Caption: (A) The subpathways of Hippo signaling are displayed in a flow chart; genes that were expressed at significantly higher levels in the hearts of MI-P1 animals than in Age-matched normal -P1 hearts at P7 (i.e., early postnatal genes) or P28 (i.e., late postnatal genes) are displayed in a red box or in red text, respectively. (B) The expression of an initial signaling molecule (TGFB1) and a terminal effector molecule (ITGB2) of the Hippo signaling pathway was evaluated at the indicted time points in MI-P1 and Age-matched normal -P1 (CTL) hearts.
